MNXR191579: reaction in the MetaNetX namespace

Reaction: 2 hydroxyl + dATP = 2-oxo-dATP + H2O
Mass and charge balanced.

The same reaction in each source database:
- MetaCyc RXN-14290: dATP + 2 hydroxyl radical => 2-hydroxy-dATP + H2O
